Relations of Homo sapiens WFDC1 in Comparative Toxicogenomics Database, through Pathway Commons
Gene-to-gene relations here were derived automatically, often by joining two papers through a shared chemical. They need not mean that one gene acts on the other.

WFDC1 is affected by 5-aza-2'-deoxycytidine [PMID 17145863]; Arsenic [PMID 25304211]; Arsenic Trioxide [PMID 26705709]; CGP 52608 [PMID 28238834]; aflatoxin B1 [PMID 30157460]; benzo[a]pyrene [PMID 27901495]; benzo[a]pyrene diol epoxide I [PMID 20382639]; bisphenol A [PMID 31601247]; deoxynivalenol [PMID 31863870, 35307453]; diazinon [PMID 22964155]; entinostat [PMID 27188386]; lead(0) [PMID 19921347]; rotenone [PMID 29955902]; triadimefon [PMID 26705709]; triclosan [PMID 30510588]; valproic acid [PMID 27188386, 29154799].
WFDC1 is in a complex with RORA.